Organism: Cutibacterium acnes (strain DSM 16379 / KPA171202) (Propionibacterium acnes)

Sub-pathway: riboflavin from 2-hydroxy-3-oxobutyl phosphate and 5-amino-6-(D-ribitylamino)uracil
Step 1 of 2: 6,7-dimethyl-8-ribityllumazine synthase, gene ribH (PPA1749), UniProt Q6A6Y6, EC 2.5.1.78
  (2S)-2-hydroxy-3-oxobutyl phosphate + 5-amino-6-(D-ribitylamino)uracil = 6,7-dimethyl-8-(1-D-ribityl)lumazine + phosphate + 2 H2O + H(+) [RHEA:26152]
  Function: Catalyzes the formation of 6,7-dimethyl-8-ribityllumazine by condensation of 5-amino-6-(D-ribitylamino)uracil with 3,4-dihydroxy-2-butanone 4-phosphate. This is the penultimate step in the biosynthesis of riboflavin.
  Evidence for the pathway: by sequence model

Pathway: riboflavin biosynthesis (cofactor biosynthesis) in Cutibacterium acnes (strain DSM 16379 / KPA171202) (Propionibacterium acnes).
